Organism: Bacteroidaceae
Source: RegPrecise 3
Regulator type: Transcription factor
Regulation mode: activator
Genomes: Bacteroides thetaiotaomicron VPI-5482 (39 genes); Bacteroides fragilis NCTC 9343 (26 genes); Bacteroides ovatus ATCC 8483 (31 genes); Bacteroides uniformis ATCC 8492 (30 genes); Bacteroides vulgatus ATCC 8482 (24 genes); Bacteroides stercoris ATCC 43183 (15 genes); Bacteroides eggerthii DSM 20697 (26 genes); Bacteroides dorei DSM 17855 (24 genes); Bacteroides plebeius DSM 17135 (13 genes); Bacteroides cellulosilyticus DSM 14838 (31 genes); Bacteroides coprophilus DSM 18228 (3 genes)
Most common sites: TTTTATGTTATTTAGCATAAAA, TTTTCTGTTATAGAACAGAATT, TTTTGTGCTGTATAACACAGTT, TTTTATGTTGAAAAGCATAAAA, TTTTATGTTATTTAGCATAAAT, ATTTGTGCTGTATAACACAGTT

Regulated gene orthologs, most conserved first:
- crp (transcriptional regulator, Crp/Fnr family): 11 of 11 genomes (BT4338, BF0954, BACOVA_05152, BACUNI_04721, BVU_3580, BACSTE_03515, BACEGG_01340, BACDOR_01607, BACPLE_02167, BACCELL_03476, BACCOPRO_01276)
- serB (Phosphoserine phosphatase (EC 3.1.3.3)): 10 of 11 genomes (BT0832, BF2389, BACOVA_02567, BACUNI_00649, BVU_3158, BACSTE_01424, BACEGG_02676, BACDOR_02848, BACCELL_04825, BACCOPRO_01694)
- xylR (Predicted regulator of xylose utilization, NrtR family): 9 of 11 genomes (BT0791, BF2354, BACOVA_02532, BACUNI_00695, BVU_3955, BACSTE_01380, BACEGG_02642, BACDOR_00865, BACCELL_04758)
- xylB (Xylulose kinase (EC 2.7.1.17)): 9 of 11 genomes (BT0792, BF2355, BACOVA_02533, BACUNI_00694, BVU_3954, BACSTE_01381, BACEGG_02643, BACDOR_00866, BACCELL_04759)
- PF01694 (Peptidase S54, rhomboid domain): 9 of 11 genomes (BT2831, BF4221, BACOVA_02079, BACUNI_03999, BVU_0995, BACSTE_02140, BACEGG_03101, BACDOR_01705, BACCELL_02471)
- PF03372 (Endonuclease/exonuclease/phosphatase): 9 of 11 genomes (BT2833, BF4223, BACOVA_02081, BACUNI_04001, BVU_0993, BACSTE_02142, BACEGG_03103, BACDOR_01703, BACCELL_02469)
- xylA (Xylose isomerase (EC 5.3.1.5)): 8 of 11 genomes (BT0793, BF2356, BACOVA_02534, BACUNI_00693, BVU_3953, BACEGG_02644, BACDOR_00867, BACCELL_04760)
- araM (Aldose 1-epimerase (EC 5.1.3.3), L-arabinose mutarotase): 8 of 11 genomes (BT0356, BACOVA_01715, BACUNI_01357, BVU_2324, BACEGG_01536, BACDOR_03634, BACPLE_02214, BACCELL_05604)
- araP (Predicted sodium-dependent arabinose transporter): 8 of 11 genomes (BT0355, BACOVA_01714, BACUNI_01358, BVU_2323, BACEGG_01535, BACDOR_03633, BACPLE_02216, BACCELL_05605)
- araR (Predicted transcriptional regulator for arabinose utilization, NrtR family): 8 of 11 genomes (BT0354, BACOVA_01713, BACUNI_01359, BVU_2322, BACEGG_01534, BACDOR_03632, BACPLE_02213, BACCELL_05606)
- araD (L-ribulose-5-phosphate 4-epimerase (EC 5.1.3.4)): 8 of 11 genomes (BT0353, BACOVA_01712, BACUNI_01360, BVU_2321, BACEGG_01533, BACDOR_03631, BACPLE_02212, BACCELL_05607)
- araA (L-arabinose isomerase (EC 5.3.1.4)): 8 of 11 genomes (BT0351, BACOVA_01711, BACUNI_01361, BVU_2320, BACEGG_01532, BACDOR_03630, BACPLE_02211, BACCELL_05608)
- araB (Ribulokinase (EC 2.7.1.16)): 8 of 11 genomes (BT0350, BACOVA_01710, BACUNI_01362, BVU_2319, BACEGG_01531, BACDOR_03629, BACPLE_02210, BACCELL_05609)
- PF01432 (Peptidase M3A/M3B, thimet/oligopeptidase F): 8 of 11 genomes (BT2834, BACOVA_02082, BACUNI_04002, BVU_0992, BACSTE_02143, BACEGG_03104, BACDOR_01702, BACCELL_02468)
- secDF (Preprotein translocase subunits SecD-SecF): 8 of 11 genomes (BT2835, BACOVA_02083, BACUNI_04003, BVU_0991, BACSTE_02144, BACEGG_03105, BACDOR_01701, BACCELL_02467)
- PF09719 (Putative redox-active protein (C_GCAxxG_C_C)): 8 of 11 genomes (BF2582, BACOVA_02257, BACUNI_02281, BVU_3908, BACSTE_01186, BACEGG_02494, BACDOR_00927, BACCELL_04404)
- fucR (Transcriptional regulator of fucose utilization, GntR family): 7 of 11 genomes (BT1272, BF0210, BACOVA_03849, BVU_1374, BACDOR_02265, BACPLE_02898, BACCELL_04988)
- pflB (Pyruvate formate-lyase (EC 2.3.1.54)): 7 of 11 genomes (BT4738, BF1323, BACOVA_05597, BACUNI_04526, BACSTE_00806, BACEGG_01611, BACCELL_03929)
- pflA (Pyruvate formate-lyase activating enzyme (EC 1.97.1.4)): 7 of 11 genomes (BT4737, BF1322, BACOVA_05596, BACUNI_04527, BACSTE_00807, BACEGG_01610, BACCELL_03928)
- xylE (D-xylose proton-symporter XylE): 6 of 11 genomes (BT0794, BF2357, BACOVA_02535, BACUNI_00692, BACEGG_02645, BACCELL_04761)
- fucI (L-fucose isomerase (EC 5.3.1.25)): 6 of 11 genomes (BT1273, BF0211, BACOVA_03850, BVU_1373, BACDOR_02264, BACPLE_02897)
- fucP (L-fucose permease): 6 of 11 genomes (BT1277, BF0215, BACOVA_03854, BVU_1372, BACDOR_02263, BACPLE_02894)
- nupG (Nucleoside permease NupG): 5 of 11 genomes (BT4330, BACOVA_05132, BACUNI_01546, BACSTE_03522, BACEGG_01333)
- fucA (L-fuculose phosphate aldolase (EC 4.1.2.17)): 4 of 11 genomes (BT1274, BF0213, BACOVA_03851, BACPLE_02896)
- fucK (L-fuculokinase (EC 2.7.1.51)): 4 of 11 genomes (BT1275, BF0214, BACOVA_03852, BACPLE_02895)
- hex (Beta-hexosaminidase (EC 3.2.1.52)): 3 of 11 genomes (BT4337, BF0953, BACCELL_03475)
- PF10438 (Cyclo-malto-dextrinase C-terminal domain, involved in stabilisation of acitve sites): 3 of 11 genomes (BVU_2487, BACDOR_03939, BACCOPRO_03681)
- uxuR (Predicted transcriptional regulator for glucuronate catabolism, LacI family): 2 of 11 genomes (BT1434, BACOVA_00860)
- uxuB (D-mannonate oxidoreductase (EC 1.1.1.57)): 2 of 11 genomes (BT1433, BACOVA_00859)
- uxuA (Mannonate dehydratase (EC 4.2.1.8)): 2 of 11 genomes (BT1432, BACOVA_00858)
- COG3533 (Six-hairpin glycosidase-like, COG3533 family): 2 of 11 genomes (BT2097, BF0316)
- BT1272 (Transcriptional regulator, GntR family): 2 of 11 genomes (BT2096, BF0315)
- fucU (Possible alternative L-fucose mutarotase): 2 of 11 genomes (BT1276, BACOVA_03853)
- susC_Crp-4 (TonB-dependent outer membrane transporter of oligosaccharides): 2 of 11 genomes (BF0594, BACSTE_00464)
- PF00722 (Glycoside hydrolase, family 16): 2 of 11 genomes (BACUNI_01486, BACCELL_03483)
- PF00933 (Glycoside hydrolase, family 3): 2 of 11 genomes (BACUNI_01484, BACCELL_03484)
- susC_Crp-3 (TonB-dependent outer membrane transporter of oligosaccharides): 2 of 11 genomes (BACUNI_01489, BACCELL_03480)
- susD_Crp-3 (Outer membrane polysaccharide binding protein for oligosaccharides): 2 of 11 genomes (BACUNI_01488, BACCELL_03481)
- BACCELL_03482 (Galactose-binding domain-like): 2 of 11 genomes (BACUNI_01487, BACCELL_03482)
- GH97 (Alpha-glucosidase, glycoside hydrolase family 97): 2 of 11 genomes (BACUNI_03328, BACEGG_00165)
- susC_Crp-2 (putative outer membrane protein, probably involved in nutrient binding): 2 of 11 genomes (BVU_0299, BACDOR_00155)
- susD_Crp-2 (Outer membrane polysaccharide binding protein for oligosaccharides): 2 of 11 genomes (BVU_0300, BACDOR_00154)
- susC_Rgu-1 (TonB-dependent outer membrane transporter of rhamnogalacturonan oligomers): 2 of 11 genomes (BACEGG_00870, BACCELL_03135)
- susD_Rgu-1 (Outer membrane polysaccharide binding protein for rhamnogalacturonan oligomers): 2 of 11 genomes (BACEGG_00869, BACCELL_03134)
- BT4112 (Predicted pectin lyase): 2 of 11 genomes (BACEGG_00868, BACCELL_03133)
- sbp_Crp-1 (Six-beta-propeller protein, cell surface exposed, putatively involved in polysaccharides binding): 1 of 11 genomes (BT4080)
- susC_Crp-1 (TonB-dependent outer membrane transporter of oligosaccharides): 1 of 11 genomes (BT4081)
- susD_Crp-1 (Outer membrane polysaccharide binding protein for oligosaccharides): 1 of 11 genomes (BT4082)
- BT4084 (Glycosyl hydrolase family 43, five-bladed beta-propellor domain): 1 of 11 genomes (BT4084)
- susD_Crp-4 (Outer membrane polysaccharide binding protein for oligosaccharides): 1 of 11 genomes (BF0595)
- BF0317 (Alpha-N-arabinofuranosidase (EC 3.2.1.55)): 1 of 11 genomes (BF0317)
- BF0318 (Alpha-rhamnosidase): 1 of 11 genomes (BF0318)
- fucO (Lactaldehyde reductase (EC 1.1.1.77)): 1 of 11 genomes (BF0212)
- PF02836 (Glycoside hydrolase, family 2): 1 of 11 genomes (BACUNI_01485)
- xylD (Endo-1,4-beta-xylanase D): 1 of 11 genomes (BACUNI_03327)

Regulog: Crp - Bacteroidaceae
Regulator family: CRP
